Pyridoxal 5'-phosphate salvage in Christiangramia forsetii (strain DSM 17595 / CGMCC 1.15422 / KT0803) (Gramella forsetii)

Class: Cofactor metabolism

Sub-pathway: pyridoxal 5'-phosphate from pyridoxamine 5'-phosphate
Step 1 of 1: Pyridoxine/pyridoxamine 5'-phosphate oxidase, gene pdxH (GFO_1835), UniProt A0M2G0, EC 1.4.3.5
  pyridoxamine 5'-phosphate + O2 + H2O = pyridoxal 5'-phosphate + H2O2 + NH4(+) [RHEA:15817]
  pyridoxine 5'-phosphate + O2 = pyridoxal 5'-phosphate + H2O2 [RHEA:15149]
  Cofactors: FMN
  Evidence for the pathway: by sequence model

Sub-pathway: pyridoxal 5'-phosphate from pyridoxine 5'-phosphate
Step 1 of 1: Pyridoxine/pyridoxamine 5'-phosphate oxidase, gene pdxH (GFO_1835), UniProt A0M2G0, EC 1.4.3.5
  pyridoxamine 5'-phosphate + O2 + H2O = pyridoxal 5'-phosphate + H2O2 + NH4(+) [RHEA:15817]
  pyridoxine 5'-phosphate + O2 = pyridoxal 5'-phosphate + H2O2 [RHEA:15149]
  Cofactors: FMN
  Function: Catalyzes the oxidation of either pyridoxine 5'-phosphate (PNP) or pyridoxamine 5'-phosphate (PMP) into pyridoxal 5'-phosphate (PLP).
  Evidence for the pathway: by sequence model
